An illustration of signal-transduction regulation of a metabolic pathway
Synthetic biology and regulatory networks: where metabolic systems biology meets control engineering. Fei He, et al. J R Soc Interface. 2016 Apr;13(117):20151046. PMC4874428, F2

An illustration of signal-transduction regulation of a metabolic pathway. Signal-transduction regulation can be any post-translational (covalent) modification, such as phosphorylation or acetylation, of an enzyme or transcription factor that is an output of a signal-transduction pathway. In this example, the enzyme that catalyses the second reaction of a metabolic pathway is subject to covalent modification through phosphorylation by an adenosine monophosphate (AMP)-dependent protein kinase. e2 denotes the fraction of the enzyme that is in the active state and e2p denotes the fraction of enzyme that is phosphorylated and hence inactive. Another example is the covalent modification of glutamine synthase where AMP groups are covalently attached to the enzyme by an adenylyl transferase [,]. It may be noted that intermediates of central metabolism such as acetyl phosphate or the glycolytic intermediate 1,3-bisphosphoglycerate can directly cause covalent modifications of lysine residues of enzymes [,]. This then is metabolic regulation of metabolism through covalent modification, and constitutes yet another mechanism, which does not depend on signal transduction. (Online version in colour.)
